UDP-4-deoxy-4-formamido-beta-L-arabinose biosynthesis in Salmonella paratyphi A (strain AKU_12601)

Class: Nucleotide-sugar biosynthesis

Sub-pathway: UDP-4-deoxy-4-formamido-beta-L-arabinose from UDP-alpha-D-glucuronate
Step 1 of 3: Bifunctional polymyxin resistance protein ArnA, gene arnA (SSPA0528), UniProt B5BCP6, EC 2.1.2.13, 1.1.1.305
  UDP-alpha-D-glucuronate + NAD(+) = UDP-beta-L-threo-pentopyranos-4-ulose + CO2 + NADH [RHEA:24702]
  UDP-4-amino-4-deoxy-beta-L-arabinose + (6R)-10-formyltetrahydrofolate = UDP-4-deoxy-4-formamido-beta-L-arabinose + (6S)-5,6,7,8-tetrahydrofolate + H(+) [RHEA:24706]
  Function: Bifunctional enzyme that catalyzes the oxidative decarboxylation of UDP-glucuronic acid (UDP-GlcUA) to UDP-4-keto-arabinose (UDP-Ara4O) and the addition of a formyl group to UDP-4-amino-4-deoxy-L-arabinose (UDP-L-Ara4N) to form UDP-L-4-formamido-arabinose (UDP-L-Ara4FN). The modified arabinose is attached to lipid A and is required for resistance to polymyxin and cationic antimicrobial peptides.
  Evidence for the pathway: by sequence model
Step 2 of 3: UDP-4-amino-4-deoxy-L-arabinose--oxoglutarate aminotransferase, gene arnB (SSPA0530), UniProt B5BCP8, EC 2.6.1.87
  UDP-4-amino-4-deoxy-beta-L-arabinose + 2-oxoglutarate = UDP-beta-L-threo-pentopyranos-4-ulose + L-glutamate [RHEA:24710]
  Cofactors: pyridoxal 5'-phosphate
  Evidence for the pathway: by sequence model
Step 3 of 3: Bifunctional polymyxin resistance protein ArnA, gene arnA (SSPA0528), UniProt B5BCP6, EC 2.1.2.13, 1.1.1.305
  UDP-alpha-D-glucuronate + NAD(+) = UDP-beta-L-threo-pentopyranos-4-ulose + CO2 + NADH [RHEA:24702]
  UDP-4-amino-4-deoxy-beta-L-arabinose + (6R)-10-formyltetrahydrofolate = UDP-4-deoxy-4-formamido-beta-L-arabinose + (6S)-5,6,7,8-tetrahydrofolate + H(+) [RHEA:24706]
  Function: Bifunctional enzyme that catalyzes the oxidative decarboxylation of UDP-glucuronic acid (UDP-GlcUA) to UDP-4-keto-arabinose (UDP-Ara4O) and the addition of a formyl group to UDP-4-amino-4-deoxy-L-arabinose (UDP-L-Ara4N) to form UDP-L-4-formamido-arabinose (UDP-L-Ara4FN). The modified arabinose is attached to lipid A and is required for resistance to polymyxin and cationic antimicrobial peptides.
  Evidence for the pathway: by sequence model
